ATP:2,3-dihydroxybenzoate adenylyltransferase
KEGG reaction R01504

## Equation
ATP + 2,3-Dihydroxybenzoate <=> Diphosphate + (2,3-Dihydroxybenzoyl)adenylate

## Compounds
  ATP (C00002, C10H16N5O13P3)
  Diphosphate (C00013, H4P2O7)
  2,3-Dihydroxybenzoate (C00196, C7H6O4)
  (2,3-Dihydroxybenzoyl)adenylate (C04030, C17H18N5O10P)

## Substrate-product pairs
  2,3-Dihydroxybenzoate / (2,3-Dihydroxybenzoyl)adenylate (RC00043)

## Enzymes
  2,3-dihydroxybenzoate---[aryl-carrier protein] ligase (EC 6.2.1.71)

## Comment
  the first step of two-step reaction (see R12777, R01504+R12776)

## Cross-references
  RHEA: 20232
